Relations of Homo sapiens FUBP3 in Comparative Toxicogenomics Database, through Pathway Commons
Gene-to-gene relations here were derived automatically, often by joining two papers through a shared chemical. They need not mean that one gene acts on the other.

FUBP3 has its state changed by AQP7 [PMID 11972053, 32406909]; AQP9 [PMID 11972053, 19341753, 32406909]; AS3MT [PMID 28537708, 32406909]; CTSL [PMID 23968587, 32406909]; GSTO1 [PMID 16930657, 32406909]; OGA; PNP [PMID 12928150, 19248796, 32406909]; SLCO1B1 [PMID 16479312, 32406909].
FUBP3 is affected by 3',5'-cyclic UMP; Bisphenol B [PMID 34186270]; CGP 52608 [PMID 28238834]; aflatoxin B1 [PMID 30157460]; all-trans-retinoic acid [PMID 16140955, 33167477]; arsenite(3-) [PMID 32406909]; benzo[a]pyrene diol epoxide I [PMID 20382639]; caffeine [PMID 35688186]; doxorubicin [PMID 29803840]; enzyme inhibitor [PMID 23301498]; ivermectin [PMID 32959892]; methyl methanesulfonate [PMID 23649840]; quercetin [PMID 35688186]; ribonucleotide; sodium arsenite [PMID 21457566]; sunitinib [PMID 31533062]; valproic acid [PMID 29154799, 29501571].
FUBP3 is in a complex with G3BP1; RORA.